Curated chemical-gene interactions, Comparative Toxicogenomics Database
Organism: organism not stated

The compound results in increased activity of protein:
- ANO1 (PMID 33872679)

Compound: (3,4,5-trimethoxy-N-(2-methoxyethyl)-N-(4-phenyl-2-thiazolyl)benzamide (MeSH C000612090)
